Relations of Homo sapiens ESR2 in PhosphoSitePlus, through Pathway Commons

ESR2 has its phosphorylation controlled by ABL1 [PMID 24960160, 27323858].